Lipid transport activity of OSBP (Human)
Organism: Homo sapiens
Type: Gene Ontology causal activity model
Add after release the MF GO:0160291

Activities:
1. phosphatidylinositol-4-phosphate-cholesterol exchange activity, enabled by OSBP [experimental: PMID 24209621]
   1-phosphatidyl-1D-myo-inositol 4-phosphate(3-) (located in cytoplasmic side of trans-Golgi network membrane) + cholesterol (located in cytoplasmic side of endoplasmic reticulum membrane) => 1-phosphatidyl-1D-myo-inositol 4-phosphate(3-) (located in cytoplasmic side of endoplasmic reticulum membrane) + cholesterol (located in cytoplasmic side of trans-Golgi network membrane) [PMID 24209621]
   occurs in: endoplasmic reticulum-trans-Golgi network membrane contact site [PMID 24209621]
   part of: lipid transport [PMID 24209621]

Gene products: OSBP